Candidate Homo sapiens genes, from OCR of the figure and alias matching: NLRP3, GEM, IRF3, IFNB1

Caption: Mechanistic basis of proposed COVID-19 immunopathogenesis in humans. Notwithstanding the proportion of asymptomatic COVID-19 disease warrants an extensive global population screening, some studies have estimated that ∼80% of individuals, diagnosed with the SARS-CoV-2 remain sub-clinical. Despite being an RNA virus, SARS-CoV-2 can activate the STING pathway (Fischer, Tschachler and Eckhart ) to induce cytokine storm syndrome, also fueled by NLRP3 inflammasome activation and production of IL-1β, and IL-18, besides TNF-α, IFN-γ and IL-6 to deteriorate disease severity. A Chinese study has shown that asymptomatic individuals displayed an extended median duration of 19 days of viral shedding compared to symptomatic patients portraying the role of asymptomatic/subclinical disease status with the exponential upsurge in global COVID-19 cases (Long et al. ).
Paper: Asymptomatic SARS-CoV-2 infection: is it all about being refractile to innate immune sensing of viral spare-parts?—Clues from exotic animal reservoirs. Esaki M Shankar, et al. Pathog Dis. 2020 Dec 8 ;79(1):ftaa076. PMC7799061, F2
Pathway figure: Mechanistic basis of proposed COVID-19 immunopathogenesis in humans
